enabled by YLR036C Scer
GO-CAM causal activity model. Organism: Saccharomyces cerevisiae S288C.
Gene products: YLR036C

Activities:
1. activity of YLR036C [GO_REF:0000015]
   occurs in: cellular_component [GO_REF:0000015]
   part of: biological_process [GO_REF:0000015]